Category: Microprolactinoma
Organism: Homo sapiens
Source: DisGeNet, disease

Members (4):
AIP, BMP4, CEBPD, PRL